# SLC30A2
Type: protein
Organism: Homo sapiens
Identifier: Q9BRI3
Protein name: Proton-coupled zinc antiporter SLC30A2

Targets:
1. SLC30A2 is a component of ZNT1-ZNT2 proton-coupled zinc antiporter complex (complex). PMID 29048339
2. SLC30A2 is a component of ZNT2-ZNT10 proton-coupled zinc antiporter complex (complex). PMID 29048339
3. SLC30A2 is a component of ZNT2-ZNT3 proton-coupled zinc antiporter complex (complex). PMID 29048339
4. SLC30A2 is a component of ZNT2-ZNT4 proton-coupled zinc antiporter complex (complex). PMID 29048339